MNXR192968: bleomycin hydrolase

Reaction: deamido-bleomycin B2 (MNXM1132256) + NH4(+) (MNXM729302) = 2 H(+) (MNXM1) + Bleomycin B2 (MNXM736236) + H2O (WATER)
Mass and charge balanced.
EC numbers: 3.4.22.40 (bleomycin hydrolase)

The same reaction in each source database:
- MetaCyc RXN-21219: bleomycin B2 + H2O => deamido-bleomycin B2 + ammonium
